5-phospho-alpha-D-ribose 1-diphosphate biosynthesis in Bacillus subtilis (strain 168)

Class: Metabolic intermediate biosynthesis

Sub-pathway: 5-phospho-alpha-D-ribose 1-diphosphate from D-ribose 5-phosphate (route I)
Step 1 of 1: Ribose-phosphate pyrophosphokinase, gene prs (BSU00510), UniProt P14193, EC 2.7.6.1
  D-ribose 5-phosphate + ATP = 5-phospho-alpha-D-ribose 1-diphosphate + AMP + H(+) [RHEA:15609] PMID:16008562, PMID:2169413
  Cofactors: Mg(2+)
  Regulation: Activated by inorganic phosphate, and to a lesser extent by sulfate ions (PubMed:2169413). In addition to form a complex with ATP, Mg(2+) also acts as a cofactor (PubMed:2169413). Strongly inhibited by ADP through competitive binding at the activation site and at a specific allosteric site (PubMed:16008562, PubMed:2169413). Less strongly inhibited by alpha,beta-methylene ATP (mADP), AMP, GDP, GMP and UTP (PubMed:16008562, PubMed:2169413).
  Location: Cytoplasm
  Evidence for the pathway: curator inference (PMID:16008562, PMID:2169413)
